Regulation of ornithine decarboxylase (ODC)

Organism: Homo sapiens
Source: Reactome R-HSA-350562; GO: polyamine biosynthetic process (GO:0006596)

Parent pathway: Metabolism of polyamines

Polyamines increase the production of antizyme (AZ). The carboxy-terminal half of antizyme interacts with ODC, generating an inactive AZ:ODC heterodimer complex. A carboxy-terminal domain of ODC is exposed only within the heterodimer, and is the target for subsequent degradation. A domain within the amino-terminal portion of antizyme provides a function needed for efficient degradation of ODC by the proteasome.
The proteasome cycle starts with the processing of AZ:ODC, sequestering ODC and then degrading it to peptides but releasing AZ. AZ participates in additional rounds of binding and degradation. Antizyme-mediated inhibition and destruction of ODC reduces synthesis of polyamines. Additionally, antizyme also inhibits polyamine transport into the cell. Antizyme production is reduced, completing the regulatory circuit (Coffino 2001; Kahana et al. 2005; Murakami et al. 2000; Pegg 2006).
Evidence (PubMed): 16205122, 16459331, 10623564, 11265248

Steps, following the curated links (steps without a link are placed after those that make their inputs):

(1) 26S proteosome degrades ODC holoenzyme complex
The rapid turnover of ODC is brought about by the 26S proteasome. Proteolytic processing of ODC is highly unusual in that ubiquitination is not required for this degradation. Instead, a non-covalent association with antizyme directs ODC to the proteasome. Antizyme increases the degradation of ODC by enhancing its interaction with the proteasome (Wu et al. 2015; Zhang et al. 2003).
Reaction: ODC:OAZ complex => OAZ
Compartment: cytosol
Catalyst: 26S proteasome, endopeptidase activity
Where:
  ODC:OAZ complex = complex of PXLP-K69-ODC1, OAZ
  PXLP-K69-ODC1: with N6-pyridoxal phosphate-L-lysine at 69
  OAZ = any of OAZ1, OAZ2, OAZ3
  26S proteasome = complex of 20S CP, 19S regulatory particle
  20S CP = complex of 2 20S CP inner ring, 2 20S CP outer ring
  20S CP inner ring = complex of PSMB3, PSMB7, PSMB5, PSMB6, PSMB4, PSMB2, PSMB1
  20S CP outer ring = complex of PSMA6, PSMA3, PSMA7, PSMA1, PSMA5, PSMA2, PSMA4
  19S regulatory particle = complex of 19S RP lid, 19S RP base
  19S RP lid = complex of PSMD8, LP2
  LP2 = complex of 19S RP Lid Module 1, 19S RP LP3
  19S RP Lid Module 1 = complex of PSMD11, RPN8:RPN5:RPN9:RPN11
  RPN8:RPN5:RPN9:RPN11 = complex of PSMD14, PSMD7, PSMD12, PSMD13
  19S RP LP3 = complex of PSMD6, PSMD3, SEM1
  19S RP base = complex of ADRM1, PSMD1, RPT5:RPT4, PSMC2:PSMC1:PSMD2, RPT3:RPT6
  RPT5:RPT4 = complex of PSMC6, PSMC3
  PSMC2:PSMC1:PSMD2 = complex of RPT1:RPT2, PSMD2
  RPT1:RPT2 = complex of PSMC1, PSMC2
  RPT3:RPT6 = complex of PSMC5, PSMC4
Evidence (PubMed): 12660156, 26443277
Next: step 2

(2) Antizyme OAZ binds to Ornithine decarboxylase
Members of the OAZ (Ornithine decarboxylase antizyme) protein family bind ODC (ornithine decarboxylase) monomers (Kanerva et al. 2008), preventing the latter from dimerizing to form catalytically active ODC (Pegg 2006; Zhang et al. 2003). AZIN1 (Antizyme inhibitor 1) negatively regulates OAZ - ODC interaction by itself binding OAZ (Wu et al. 2015).
Reaction: PXLP-K69-ODC1 + OAZ => ODC:OAZ complex
Compartment: cytosol
Catalyst: OAZ, ornithine decarboxylase inhibitor activity
Negative regulators: AZIN1
Evidence (PubMed): 12660156, 7811704, 26443277, 12359729, 16459331, 17900240
Next: step 1

(3) NQO1 interaction with ODC
Asher et al. (2015) have described a process in which ODC is stabilized and protected from proteasomal degradation by interaction with NQO1 (NAD(P)H quinone oxidoreductase).
Reaction: PXLP-K69-ODC1 + NQO1 => ODC:NQO1 complex
Compartment: cytosol
Where:
  ODC:NQO1 complex = complex of PXLP-K69-ODC1, NQO1
Evidence (PubMed): 15749015

Genes (38): ADRM1, AZIN1, NQO1, OAZ1, OAZ2, OAZ3, ODC1, PSMA1, PSMA2, PSMA3, PSMA4, PSMA5, PSMA6, PSMA7, PSMB1, PSMB2, PSMB3, PSMB4, PSMB5, PSMB6, PSMB7, PSMC1, PSMC2, PSMC3, PSMC4, PSMC5, PSMC6, PSMD1, PSMD11, PSMD12, PSMD13, PSMD14, PSMD2, PSMD3, PSMD6, PSMD7, PSMD8, SEM1